Cyclotrimetaphosphate (cTMP) mediated phosphorylation of glyceric acid (19)
A Chemist’s Perspective on the Role of Phosphorus at the Origins of Life. Christian Fernández-García, et al. Life (Basel). 2017 Sep;7(3):31. PMC5617956, S7

(a) Cyclotrimetaphosphate (cTMP) mediated phosphorylation of glyceric acid (19). (b) Ammonolysis of cyclotrimetaphosphate (cTMP) to obtain amidotriphosphate (AmTP) and diamidophosphate (DAP). (c) Proposed pathway for the synthesis of glycolaldehyde phosphate (GCP) from glycolaldehyde (GC) and AmTP. (d) Synthesis of ribose phosphates (20 and 21) by reaction of ribose (7) and AmTP.

Automatic matches of the figure's words to Homo sapiens gene names (unchecked): THEM4, MUC7, DAP, GC, GOLGB1
